Relations of Homo sapiens RPS6KA3 in Comparative Toxicogenomics Database, through Pathway Commons
This database curates links between chemicals and genes. Its gene-to-gene pairs are inferred by rule, often only because both genes are linked to the same chemical, so the cited papers may not show a direct effect.

RPS6KA3 changes the state of CACNA1C [PMID 16280361]; CREB1 [PMID 1545823, 2052361, 2573431, 7551568, 7608156, 7798217 and 138 more].
RPS6KA3 has its state changed by AQP7 [PMID 11972053, 32406909]; AQP9 [PMID 11972053, 19341753, 32406909]; AS3MT [PMID 28537708, 32406909]; CTSL [PMID 23968587, 32406909]; CXCL2; GSTO1 [PMID 16930657, 32406909]; OGA; PNP [PMID 12928150, 19248796, 32406909]; SLCO1B1 [PMID 16479312, 32406909].
RPS6KA3 is affected by (-)-epigallocatechin 3-gallate [PMID 22079256]; 1-chloro-2,4-dinitrobenzene; 17beta-estradiol [PMID 15757668, 18260696, 19619570, 20660070, 21185374, 31614463]; 17beta-hydroxy-5alpha-androstan-3-one [PMID 29581250]; 2,3,7,8-tetrachlorodibenzodioxine [PMID 19619570, 19933214, 20106945, 21632981, 29704546, 32109520 and 2 more]; 2-(2-amino-3-methoxyphenyl)chromen-4-one [PMID 15608143]; Aflatoxin B2 alpha [PMID 30157460]; CH-223191 [PMID 29704546]; Copper [PMID 30911355]; Lactic Acid [PMID 30851411]; N-[2-(4-bromocinnamylamino)ethyl]isoquinoline-5-sulfonamide [PMID 10998351]; Resveratrol [PMID 23557933]; Silver [PMID 26551752]; Sulfates [PMID 25395096]; Y-27632 [PMID 10998351]; aflatoxin B1 [PMID 21641981, 30157460]; all-trans-retinoic acid [PMID 15498508, 21934132]; aristolochic acid A [PMID 33212167]; arsenite(3-) [PMID 32406909]; atrazine [PMID 22378314]; benzo[a]pyrene [PMID 20106945, 21632981, 22316170, 27901495, 30157460]; bisphenol A [PMID 25181051, 30903817]; butanal [PMID 26079696]; cadmium dichloride [PMID 24057571]; caffeine [PMID 11793227, 35688186].
RPS6KA3 is affected by calcitriol [PMID 21592394]; cannabidiol [PMID 30096889]; capsaicin [PMID 18991268]; carbamazepine [PMID 25979313]; chelator [PMID 30911355]; cisplatin [PMID 27392435]; copper(II) sulfate [PMID 20599845]; coumarin [PMID 35688186]; cyclosporin A [PMID 20106945, 25562108]; daidzein [PMID 15757668]; doxorubicin [PMID 29803840]; enzyme inhibitor [PMID 23301498]; genistein [PMID 15757668]; glycitein [PMID 15757668]; gossypin; hydroquinone O-beta-D-glucopyranoside [PMID 17103032]; ivermectin [PMID 32959892]; lycopene [PMID 17337101]; menadione [PMID 20044591]; methyl methanesulfonate [PMID 23649840]; nickel atom [PMID 25583101]; paracetamol [PMID 11793227, 21420995, 33387578]; pentanal [PMID 26079696]; potassium chromate [PMID 22079256]; progesterone [PMID 20660070].
RPS6KA3 is affected by quercetin [PMID 21632981]; sertraline [PMID 24865413]; silicon dioxide [PMID 25895662]; sodium arsenite [PMID 32844245]; sunitinib [PMID 21906609]; tamibarotene [PMID 15498508]; testosterone [PMID 21592394]; tetrahydropalmatine [PMID 20109541]; thioacetamide [PMID 11793227]; urethane [PMID 28818685]; valproic acid [PMID 23179753, 29154799].
RPS6KA3 is in a complex with G3BP1.